Automatic matches of the figure's words to Homo sapiens gene names (unchecked): FGFR2, FGFR1, FGFR4

Caption: Alterations in the FGFR signalling pathway that influence breast cancer. Single nucleotide polymorphisms (SNPs) influence breast cancer risk (FGFR2), and prognosis in established cancers likely through effects on motility and invasive capacity (FGFR4). Somatic alterations presenting potential therapeutic targets include amplification of FGFR1 and FGFR2, and aberrant FGF2 ligand expressed in a paracrine or autocrine fashion.
Paper: Challenges and opportunities in the targeting of fibroblast growth factor receptors in breast cancer. Vikram K Jain, et al. Breast Cancer Res. 2012;14(3):208-208. PMC3446326, Figure 1
Pathway figure: Alterations in the FGFR signalling pathway that influence breast cancer
